Pathway figure: Soluble Endoglin Stimulates Inflammatory and Angiogenic Responses in Microglia That Are Associated with Endothelial Dysfunction
Paper: Soluble Endoglin Stimulates Inflammatory and Angiogenic Responses in Microglia That Are Associated with Endothelial Dysfunction. Eun S. Park, et al. Int J Mol Sci. 2022 Feb;23(3):1225. PMC8835690, F6
Candidate Mus musculus genes, from OCR of the figure and alias matching: Eng, tm, Ecs, Mmp14

Caption: The role of soluble ENG in endothelial dysfunction and vascular malformation. (A) Endoglin (ENG) mediates the TGFβ signaling pathway in endothelial cells (ECs). The mutation of Eng (haploinsufficiency) reduces TGFβ signaling. MMP-14 cleaves to the extracellular domain of ENG in ECs, producing a soluble form of ENG (sENG). The sENG acts as a decoy receptor for the TGFβ, resulting in impaired TGFβ signaling. Therefore, both mutant ENG and sENG lead to the disruption of TGFβ signaling and subsequently mediate EC dysfunction and vascular malformation. TM, transmembrane. (B) Soluble ENG stimulates microglia (by an unknown mechanism) and leads to microglial activation with up-regulation of inflammatory/angiogenic mediators. The microglia-derived inflammatory/angiogenic mediators possibly induce hyper-angiogenic signaling on ECs and cause EC dysfunction. Taken together, the sENG-induced disruption of TGFβ signaling in ECs and the activation of microglia may work together to drive vascular malformations.
